An enzyme

Reaction:
* a pyrimidine nucleoside + H2O = D-ribose + a pyrimidine base

Reactions in KEGG:
* Guanosine + H2O <=> Guanine + D-Ribose (R01677)
* Uridine + H2O <=> Uracil + D-Ribose (R01080)
* Cytidine + H2O <=> Cytosine + D-Ribose (R02137)
* Pyrimidine nucleoside + H2O <=> Pyrimidine + D-Ribose + H+ (R02172)

Substrates:
* pyrimidine nucleoside; H2O

Products:
* D-ribose; pyrimidine base

Pathways:
* Pyrimidine metabolism (map00240)
* Metabolic pathways (map01100)

This enzyme is ribosylpyrimidine nucleosidase.
EC 3.2.2.8
Class: Hydrolases > Glycosylases > Hydrolysing N-glycosyl compounds
Systematic name: pyrimidine-nucleoside ribohydrolase
Also called: N-ribosylpyrimidine nucleosidase; pyrimidine nucleosidase; N-ribosylpyrimidine ribohydrolase; pyrimidine nucleoside hydrolase; RihB; YeiK; nucleoside ribohydrolase

Comment:
* Also hydrolyses purine D-ribonucleosides, but much more slowly. 2'-, 3'- and 5'-deoxynucleosides are not substrates [3].

Orthologs:
* ribosylpyrimidine nucleosidase (rihB, K10213): E. coli rihB

History:
* EC 3.2.2.8 created 1972

References:
* Terada M et al. Purification and properties of nucleoside hydrolase from Pseudomonas fluorescens. J Biol Chem 242:5578-85 (1967) PMID:12325375
* Petersen C and Moller LB. The RihA, RihB, and RihC ribonucleoside hydrolases of Escherichia coli. Substrate specificity, gene expression, and regulation. J Biol Chem 276:884-94 (2001) PMID:11027694
* Giabbai B and Degano M. Cloning, purification, crystallization and X-ray analysis of the Escherichia coli pyrimidine nucleoside hydrolase YeiK. Acta Crystallogr D Biol Crystallogr 60:524-7 (2004) PMID:14993681
* Giabbai B and Degano M. Crystal structure to 1.7 a of the Escherichia coli pyrimidine nucleoside hydrolase YeiK, a novel candidate for cancer gene therapy. Structure 12:739-49 (2004) PMID:15130467
